Pathway figure: Cisplatin Resistance and Redox-Metabolic Vulnerability: A Second Alteration
Paper: Cisplatin Resistance and Redox-Metabolic Vulnerability: A Second Alteration. Medhi Wangpaichitr, et al. Int J Mol Sci. 2021 Jul;22(14):7379. PMC8304747, F2
Automatic matches of the figure's words to Homo sapiens gene names (unchecked): ASS1, ASL, LDHA, FASN, ACLY, GLS

Caption: Metabolic scheme of bioenergetics and anabolic metabolism in cancer cells that represent treatment targets. CR cells take up large amounts of glutamine and use these nutrients to fuel the tricarboxylic acid (TCA) cycle and oxidative phosphorylation (OXPHOS). Glutamine is hydrolyzed to glutamate for glutathione synthesis, an essential factor to abrogate high ROS via xCT antiporter. Increased fatty acid synthesis enzymes are also found in CR tumors. Moreover, tumors lacking ASS1 enzyme in the urea cycle require extracellular arginine in the circulation for survival. ACLY = ATP citrate lyase, ACC = acetyl-CoA carboxylase, ADI-PEG = arginine deiminase pegylated-20, ASL = argininosuccinate lyase, ASS1 = argininosuccinate synthetase, BPTES = glutaminase inhibitor, CD98hc = CD98 heavy chain, 2-DG = 2-deoxy-d-glucose, FX= LDHA inhibitor, FASN = fatty acid synthase, G-6-P = glucose-6-phosphate, G6PDH = glucose-6-P dehydrogenase, GLS = glutaminase, GDH = glutamate dehydrogenase, GLUT = glucose transporter, GSH = glutathione, HK = hexokinase, α-KG = alpha-ketoneglutarate, LDHA = lactate dehydrogenase-A, PDH = pyruvate dehydrogenase, PKM2 = pyruvate kinase isozymes M2, PPP = pentose phosphate pathway. ROS = reactive oxygen species, SSZ = Sulfasalazine, TCA = tricarboxylic acid, XCT = system xc- amino-acid transporter.
